Itgb7
Organism: Mus musculus
Protein name: Integrin beta-7

Receptors in cell-cell communication lists:
- Itga9 (Integrin alpha-9): listed by NicheNet v1; predicted
- Itgae (Integrin alpha-E): listed by NicheNet v1; predicted
- Madcam1 (Mucosal addressin cell adhesion molecule 1): listed by NicheNet v1; most lists have ligand and receptor the other way round; predicted
- Ptch1 (Protein patched homolog 1): listed by NicheNet v1; predicted
- Ptch2 (Protein patched homolog 2): listed by NicheNet v1; predicted